Pathway figure: Deregulated calcium signaling in blood cancer: Underlying mechanisms and therapeutic potential
Paper: Deregulated calcium signaling in blood cancer: Underlying mechanisms and therapeutic potential. Tracey Immanuel, et al. Front Oncol. 2022;12:1010506. PMC9623116, F1
Automatic matches of the figure's words to Homo sapiens gene names (unchecked): MCU, STIM1, STIM2

Caption: Overview of intracellular calcium homeostasis. Calcium homeostasis is maintained by the influx and efflux of Ca2+ through calcium channels and pumps located on the plasma membrane, as well as membranes of organelles such as the endoplasmic reticulum (ER), the Golgi apparatus, mitochondria, and endo-lysosomes. The cytoplasm, extracellular space, and each organelle have unique resting Ca2+ concentrations that have been indicated. Extracellular Ca2+ is transported into the cytosol through different channels such as transient receptor potential (TRP) channels, purinergic receptor (P2X) channels, nicotinic acetylcholine receptor (nAChR) channels, Piezo mechanosensitive channels, ionotropic glutamate receptor channels (e.g. N-methyl-D-aspartate receptors, NMDARs), and voltage-gated calcium (Cav) channels. Ca2+ is removed from the cytosol to the extracellular space by plasma membrane calcium ATPase (PMCA) efflux pumps and sodium-calcium exchangers (NCX). Activation of cell surface transmembrane receptors with tyrosine-based activation motifs (RTK e.g. B-cell and T-cell receptors) or G-protein coupled receptors (GPCR e.g. neurokinin-1 receptor) activate phospholipase C (PLC). PLC hydrolyses phosphatidylinositol-4,5-bisphosphate (PIP2) located in the plasma membrane which generates two second messengers inositol 1,4,5-trisphosphate (IP3) and 1,2-diacylglycerol (DAG). IP3 binds to IP3 receptors (IP3Rs) located on the ER membrane leading to the release of Ca2+ from the ER and DAG activates protein kinase C (PKC). Depletion of ER Ca2+ activates stromal interaction molecules STIM1-STIM2 (located in the ER membrane), which then activates Orai1-Orai3 channels (located in the plasma membrane) to induce Ca2+ influx into the cytosol. This mechanism is called store-operated calcium entry (SOCE). Ryanodine receptors (RYRs) represent an alternative pathway for Ca2+ release from the ER regulated by Ca2+, Mg2+ and other molecules including ATP, calmodulin and CaMKII. The Ca2+ concentration in the ER is replenished via sarco-endoplasmic reticulum calcium ATPase 2b (SERCA2b) pump. The influx of Ca2+ from the ER to mitochondria occurs through voltage-dependent anion channels (VDAC) and mitochondrial calcium uniport (MCU) located in high numbers within mitochondria-associated ER membranes (MAMs) (insert a). Ca2+ leaves mitochondria mostly through Na+/Ca2+/Li+ exchanger (NCLX). Ca2+ stored in the endo-lysosomes is mobilized mostly by two-pore channels (TPC) and transient receptor potential mucolipin (TRPML) channels in response to nicotinic acid adenine dinucleotide phosphate (NAADP.) TRPML1 is involved in the mitochondrial-lysosomal contact sites (Mit-Lys), facilitating Ca2+ transfer to mitochondria through VDAC and MCU (insert b). Multiple effector molecules mediate effects of Ca2+signaling including PKC, Raf-MAPK (mitogen-activated protein kinase)-ERK (extracellular signal-regulated kinase), calmodulin, calcium/calmodulin-dependent protein kinases (e.g. CaMKII), and calcineurin. These signaling molecules influence gene expression through transcription factors such as nuclear factor kappa B (NF-κB), cyclic adenosine monophosphate (cAMP) response element-binding protein (CREB), and nuclear factor of activated T-cells (NFAT).
